PLCB1 (Homo sapiens): relations recorded in Comparative Toxicogenomics Database
This database curates links between chemicals and genes. Its gene-to-gene pairs are inferred by rule, often only because both genes are linked to the same chemical, so the cited papers may not show a direct effect.

PLCB1 has its expression controlled by INS [PMID 28628672].
PLCB1 has its state changed by AQP7 [PMID 11972053, 32406909]; AQP9 [PMID 11972053, 19341753, 32406909]; AS3MT [PMID 28537708, 32406909]; CTSL [PMID 23968587, 32406909]; GSTO1 [PMID 16930657, 32406909]; PNP [PMID 12928150, 19248796, 32406909]; SLCO1B1 [PMID 16479312, 32406909].
PLCB1 is affected by 17beta-estradiol [PMID 23019147, 36828454]; 2,2',5,5'-tetrachlorobiphenyl [PMID 21703328]; 2,3,7,8-tetrachlorodibenzodioxine [PMID 17101203, 21215274, 26290441]; 2-palmitoylglycerol [PMID 37199045]; 3-isobutyl-1-methyl-7H-xanthine [PMID 28628672]; 4,4'-sulfonyldiphenol [PMID 28628672, 31601247]; 5-azacytidine [PMID 19805378]; 8-Br-cAMP [PMID 20147733]; Aflatoxin B2 alpha [PMID 30157460]; Arsenic [PMID 29111618]; Glyphosate [PMID 31295307]; N(alpha)-methyl-L-tryptophan [PMID 31054353]; N-Nitrosopyrrolidine [PMID 32234424]; N-nitrosodiethylamine [PMID 21527772]; O-methyleugenol [PMID 32234424]; U-73122 [PMID 33421459]; aflatoxin B1 [PMID 19770486, 20106945, 21641981, 22100608, 30157460]; all-trans-retinoic acid [PMID 23724009]; amphotericin B [PMID 28534445]; aristolochic acid A [PMID 33212167]; arsenite(3-) [PMID 32406909]; benzo[a]pyrene [PMID 15894712, 19770486, 20106945, 21632981, 22316170, 26238291 and 3 more]; benzo[a]pyrene diol epoxide I [PMID 20382639, 26238291]; benzo[e]pyrene [PMID 30157460]; bisphenol A [PMID 28079927, 28628672, 31601247, 32145629, 36828454].
PLCB1 is affected by bisphenol F [PMID 28628672]; butanal [PMID 26079696]; caffeine [PMID 35688186]; cobalt dichloride [PMID 19320972, 24386269]; copper(II) sulfate [PMID 19549813]; dexamethasone [PMID 28628672]; diazinon [PMID 22964155]; dibenzo[a,l]pyrene [PMID 31255691]; diethylstilbestrol [PMID 19371625]; doxorubicin [PMID 29803840]; ethyl methanesulfonate [PMID 23649840]; formaldehyde [PMID 23649840]; fulvestrant [PMID 31601247]; genistein [PMID 19371625, 23019147, 32186404]; indometacin [PMID 28628672]; lead(0) [PMID 28903495]; methamphetamine [PMID 33421459]; methapyrilene [PMID 30157460]; methyl methanesulfonate [PMID 23649840]; methylarsonous acid [PMID 24625837]; methylmercury chloride [PMID 28001369]; nickel atom [PMID 25583101]; paracetamol [PMID 29067470]; progesterone [PMID 19690047, 20864642]; quercetin [PMID 21632981].
PLCB1 is affected by silicon dioxide [PMID 25895662]; temozolomide [PMID 31758290]; trichostatin A [PMID 24935251, 28542535]; valproic acid [PMID 23179753, 24935251, 25979313, 27188386, 28001369, 29154799]; zearalenone [PMID 19371625, 36828454]; zoledronic acid [PMID 24714768].
PLCB1 is in a complex with G3BP1.